Organism: Homo sapiens
Source: Almen2009, classes

Members (5):
- SGCA, SGCB, SGCD, SGCG, SGCZ

Category: Sarcoglycan;StructuralAndAdhesion